# ATIC (5-aminoimidazole-4-carboxamide ribonucleotide formyltransferase/IMP cyclohydrolase)

Organism: Homo sapiens
Source: PhosphoSitePlus regulatory sites

Modified sites with a known effect (2):
- Y104 phosphorylation: RVVACNLyPFVKTVA | domain MGS | function: enzymatic activity, induced | PMID 18845790
- K266 acetylation: IPAAASFkHVSPAGA | domain AICARFT_IMPCHas | function: protein degradation; enzymatic activity, inhibited | process: carcinogenesis, induced | PMID 36750554

Protein type: Cofactor and Vitamin Metabolism - one carbon pool by folate; EC 2.1.2.3; EC 3.5.4.10; Hydrolase; METHYLTRANSFERASE; Methyltransferase; Mitochondrial; Nucleotide Metabolism - purine
UniProt: P31939
